Pathway figure: A gene network shows that mRNA levels of PDGFR and ECM-related genes are significantly correlated in human breast cancer
Paper: Gene transcriptional networks integrate microenvironmental signals in human breast cancer. Ren Xu, et al. Integr Biol (Camb). ;3(4):368-374. PMC3121540, F4
Candidate Homo sapiens genes, from OCR of the figure and alias matching: SPARC, BGN, LUM, LOX, MMP2, DCN, MFAP2, FBN1
Candidate Mus musculus genes, from OCR of the figure and alias matching: Sparc, Bgn, Lum, Lox, Mmp2, Dcn, Mfap2, Fbn1

Caption: (a) A gene network shows that mRNA levels of PDGFR and ECM-related genes are significantly correlated in human breast cancer. (b) A network shows that transcripts of LOX genes are significantly correlated with collagen genes. (c) A network composed of TGFβ- and ECM-related genes may represent the reciprocal regulation between the TGF-β pathway and the ECM microenvironment.
